Pathway figure: Differentially expressed genes were labeled in the proteoglycans in cancer pathway in the placenta after IVF-ET during the first trimester by KEGG
Paper: The placental transcriptome of the first-trimester placenta is affected by in vitro fertilization and embryo transfer. Liang Zhao, et al. Reprod Biol Endocrinol. 2019;17:50. PMC6604150, F3
Candidate Homo sapiens genes, from OCR of the figure and alias matching: CD4, ELK1, LALL, PARL, DCK, CA1, FRS2, EGFR, MAFK, TLR2, TIMP3, SMO, RHO
Candidate Mus musculus genes, from OCR of the figure and alias matching: Ie, Cd4, nd, Parl, Par1, nt, Dck, Frs2, Egfr, Mafk, Tlr2, thf, Timp3, Smo, Dre, Pat, Rho, Pt, Cm, te, Ren1

Caption: Differentially expressed genes were labeled in the proteoglycans in cancer pathway in the placenta after IVF-ET during the first trimester by KEGG. Red, upregulated genes; Dark green, downregulated genes; Light green, no change
